Reaction: Phenylalanyl-Phenylalanine (MNXM1371315) + H2O (WATER) = 2 L-phenylalanine (MNXM741664)
Mass and charge balanced.
Compounds:
- Phenylalanyl-Phenylalanine (MNXM1371315; biggM:phephe), C18H20N2O3, charge 0, SMILES N[C@H](CC1=CC=CC=C1)C(=O)N[C@@H](CC1=CC=CC=C1)C(=O)O
- H2O (WATER; mnx:WATER), H2O, charge 0, SMILES [H]O[H]
- L-phenylalanine (MNXM741664; chebi:58095), C9H11NO2, charge 0, SMILES [NH3+][C@@H](CC1=CC=CC=C1)C(=O)[O-]

The same reaction in each source database:
- BiGG: 2 L-Phenylalanine = H2O H2O + Phenylalanyl-Phenylalanine
- SABIO-RK: H2O + L-Phenylalanyl-L-phenylalanine = 2 L-Phenylalanine
- VMH: Water + Phenylalanyl-Phenylalanine => 2 L-phenylalanine

Names: Metabolism (Formation/Degradation) of PhePhe
EC numbers: 3.4.13
Source identifiers: BiGG PHEPHEr, SABIO-RK 8154, VMH PHEPHEr
MetaNetX MNXR133728
